MNXR196567: reaction in the MetaNetX namespace

Reaction: D-glucose + BE 13793C = ED 110 + H2O
Mass and charge balanced.
Compounds:
- D-glucose (MNXM1364061; chebi:4167), C6H12O6, charge 0, SMILES OC[C@H]1OC(O)[C@H](O)[C@@H](O)[C@@H]1O
- BE 13793C (MNXM1368713; seedM:cpd23090), C20H11N3O4, charge 0, SMILES O=C1CCC2=C(C1)NC1=C3N=C4C(=O)C=C(O)C=C4C3=C3C=NC(=O)C3=C21
- ED 110 (MNXM1368715; seedM:cpd23091), C26H21N3O9, charge 0, SMILES O=C1C=C(O)C=C2C1=NC1=C3NC4=C(CC([C@@H]5O[C@H](CO)[C@@H](O)[C@H](O)[C@H]5O)C(=O)C4)C3=C3C(=O)N=CC3=C21
- H2O (WATER; mnx:WATER), H2O, charge 0, SMILES [H]O[H]

The same reaction in each source database:
- ModelSEED rxn43299: D-Glucose + BE 13793C = H2O + ED 110
